Pathway figure: Extrinsic pathway of apoptosis and points of convergence with the mechanism of action of CPT
Paper: Camptothecin in Cancer Therapy: Current Challenges and Emerging Strategies with Nanoemulsions. Heber Uriel Pérez-Ortega, et al. Pharmaceutics. 2025 Nov;17(11). PMC12655487, F4
Automatic matches of the figure's words to Homo sapiens gene names (unchecked): TNF, FADD, TRADD, BID, CAD, BAX

Caption: Extrinsic pathway of apoptosis and points of convergence with the mechanism of action of CPT. The activation of death receptors (TNFR, Fas/CD95, TRAIL) recruits adaptor complexes (TRADD, FADD) that activate caspases-8/10, initiating a signaling cascade that leads to the activation of effector caspases (3, 6, 7). Additionally, caspase-8 can cleave Bid, generating tBid, which activates Bax/Bak in the mitochondria and connects with the intrinsic pathway
